RHEA:22724: sterol 3beta-glucosyltransferase

Enzyme classification: EC 2.4.1.173, sterol 3beta-glucosyltransferase
Equation: a sterol + UDP-alpha-D-glucose = a sterol 3-beta-D-glucoside + UDP + H(+)
Left side:
- a sterol [sterol]: CHEBI:15889; formula C19H31OR, charge 0; SMILES *C1CCC2C3CCC4CC(O)CCC4(C)C3CCC12C
- UDP-alpha-D-glucose [UDP-α-D-glucose(2−)]: CHEBI:58885; formula C15H22N2O17P2, charge -2; SMILES O=c1ccn([C@@H]2O[C@H](COP(=O)([O-])OP(=O)([O-])O[C@H]3O[C@H](CO)[C@@H](O)[C@H](O)[C@H]3O)[C@@H](O)[C@H]2O)c(=O)[nH]1
Right side:
- a sterol 3-beta-D-glucoside [sterol 3-β-D-glucoside]: CHEBI:37424; formula C25H41O6R, charge 0; SMILES *C1CCC2C3CCC4CC(O[C@@H]5O[C@H](CO)[C@@H](O)[C@H](O)[C@H]5O)CCC4(C)C3CCC12C
- UDP [UDP(3−)]: CHEBI:58223; formula C9H11N2O12P2, charge -3; SMILES O=c1ccn([C@@H]2O[C@H](COP(=O)([O-])OP(=O)([O-])[O-])[C@@H](O)[C@H]2O)c(=O)[nH]1
- H(+) [hydron]: CHEBI:15378; formula H, charge 1; SMILES [H+]
Reaction SMILES (left to right): *C1CCC2C3CCC4CC(O)CCC4(C)C3CCC12C.O=C1C=CN([C@@H]2O[C@H](COP(=O)([O-])OP(=O)([O-])O[C@H]3O[C@H](CO)[C@@H](O)[C@H](O)[C@H]3O)[C@@H](O)[C@H]2O)C(=O)N1>>*C1CCC2C3CCC4CC(O[C@@H]5O[C@H](CO)[C@@H](O)[C@H](O)[C@H]5O)CCC4(C)C3CCC12C.O=C1C=CN([C@@H]2O[C@H](COP(=O)([O-])OP(=O)([O-])[O-])[C@@H](O)[C@H]2O)C(=O)N1.[H+]
Status: approved, chemically balanced.
Gene Ontology function: GO:0016906 sterol 3-beta-glucosyltransferase activity
Cross-references: MetaCyc STEROL-GLUCOSYLTRANSFERASE-RXN; KEGG R02113
General form of 18 reaction(s):
- nuatigenin + UDP-alpha-D-glucose = nuatigenin 3-beta-D-glucopyranoside + UDP + H(+) (RHEA:19329)
- 3beta-hydroxyandrost-5-en-17-one + UDP-alpha-D-glucose = dehydroepiandrosterone 3-beta-D-glucoside + UDP + H(+) (RHEA:61812)
- 16,17-didehydropregnenolone + UDP-alpha-D-glucose = 16,17-didehydropregnenolone 3-beta-D-glucoside + UDP + H(+) (RHEA:61816)
- 3beta-hydroxy-5alpha-androstan-17-one + UDP-alpha-D-glucose = epiandrosterone 3-beta-D-glucoside + UDP + H(+) (RHEA:61820)
- pregnenolone + UDP-alpha-D-glucose = pregnenolone 3-beta-D-glucoside + UDP + H(+) (RHEA:61824)
- stigmasterol + UDP-alpha-D-glucose = stigmasteryl 3-beta-D-glucoside + UDP + H(+) (RHEA:61828)
- sitosterol + UDP-alpha-D-glucose = sitosteryl 3-beta-D-glucoside + UDP + H(+) (RHEA:61832)
- ergosterol + UDP-alpha-D-glucose = ergosteryl 3-beta-D-glucoside + UDP + H(+) (RHEA:61836)
- brassicasterol + UDP-alpha-D-glucose = brassicasterol 3-beta-D-glucoside + UDP + H(+) (RHEA:61840)
- solasodine + UDP-alpha-D-glucose = solasodine 3-beta-D-glucoside + UDP + H(+) (RHEA:61844)
- cholesterol + UDP-alpha-D-glucose = cholesteryl 3-beta-D-glucoside + UDP + H(+) (RHEA:61848)
- campesterol + UDP-alpha-D-glucose = campesteryl 3-beta-D-glucoside + UDP + H(+) (RHEA:61852)
- diosgenin + UDP-alpha-D-glucose = diosgenin 3-O-beta-D-glucoside + UDP + H(+) (RHEA:61888)
- 3beta-hydroxy-16alpha,17alpha-epoxypregnenolone + UDP-alpha-D-glucose = 3beta-hydroxy-16alpha,17alpha-epoxypregnenolone 3-beta-D-glucoside + UDP + H(+) (RHEA:61940)
- 24-methylenecholesterol + UDP-alpha-D-glucose = 24-methylene cholesteryl beta-D-glucoside + UDP + H(+) (RHEA:61944)
- tigogenin + UDP-alpha-D-glucose = tigogenin 3-O-beta-D-glucopyranoside + UDP + H(+) (RHEA:66276)
- solanidine + UDP-alpha-D-glucose = solanidine 3-O-beta-D-glucopyranoside + UDP + H(+) (RHEA:66280)
- tomatidine + UDP-alpha-D-glucose = tomatidine 3-O-beta-D-glucopyranoside + UDP + H(+) (RHEA:66284)

Enzymes curated in Swiss-Prot (30 proteins, 29 organisms):
- Arabidopsis thaliana (Mouse-ear cress): UGT80A2, Sterol 3-beta-glucosyltransferase UGT80A2 (Q9M8Z7); UGT80B1, Sterol 3-beta-glucosyltransferase UGT80B1 (Q9XIG1; physiological direction left-to-right; experimental; PMID:19641030)
- Candida albicans (strain SC5314 / ATCC MYA-2876) (Yeast): ATG26, Sterol 3-beta-glucosyltransferase (Q5A950; physiological direction left-to-right; experimental; PMID:10224056)
- Homo sapiens (Human): UGT2B7, UDP-glucuronosyltransferase 2B7 (P16662; physiological direction left-to-right; experimental; PMID:9169006)
- Komagataella phaffii (strain GS115 / ATCC 20864) (Yeast) (Pichia pastoris): ATG26, Sterol 3-beta-glucosyltransferase (Q9Y751; physiological direction left-to-right; experimental; PMID:14585290)
- Saccharomyces cerevisiae (strain ATCC 204508 / S288c) (Baker's yeast): ATG26, Sterol 3-beta-glucosyltransferase (Q06321; physiological direction left-to-right; experimental; PMID:10224056, PMID:30395931)
- Aspergillus clavatus (strain ATCC 1007 / CBS 513.65 / DSM 816 / NCTC 3887 / NRRL 1 / QM 1276 / 107): atg26, Sterol 3-beta-glucosyltransferase (A1CFB3; physiological direction left-to-right; by similarity)
- Aspergillus fischeri (strain ATCC 1020 / DSM 3700 / CBS 544.65 / FGSC A1164 / JCM 1740 / NRRL 181 / WB 181) (Neosartorya fischeri): atg26, Sterol 3-beta-glucosyltransferase (A1CYS1; physiological direction left-to-right; by similarity)
- Aspergillus fumigatus (strain ATCC MYA-4609 / CBS 101355 / FGSC A1100 / Af293) (Neosartorya fumigata): atg26, Sterol 3-beta-glucosyltransferase (Q4WID6; physiological direction left-to-right; by similarity)
- Aspergillus nidulans (strain FGSC A4 / ATCC 38163 / CBS 112.46 / NRRL 194 / M139) (Emericella nidulans): atg26, Sterol 3-beta-glucosyltransferase (Q5B4C9; physiological direction left-to-right; by similarity)
- Aspergillus niger (strain ATCC MYA-4892 / CBS 513.88 / FGSC A1513): atg26, Sterol 3-beta-glucosyltransferase (A2QNQ5; physiological direction left-to-right; by similarity)
- Aspergillus oryzae (strain ATCC 42149 / RIB 40) (Yellow koji mold): atg26, Sterol 3-beta-glucosyltransferase (Q2U0C3; physiological direction left-to-right; by similarity)
- Aspergillus terreus (strain NIH 2624 / FGSC A1156): atg26, Sterol 3-beta-glucosyltransferase (Q0CKU4; physiological direction left-to-right; by similarity)
- Cryptococcus deneoformans (strain B-3501A) (Cryptococcus neoformans var. neoformans serotype D): ATG26, Sterol 3-beta-glucosyltransferase (P0CN91; physiological direction left-to-right; by similarity)
- Cryptococcus deneoformans (strain JEC21 / ATCC MYA-565) (Cryptococcus neoformans var. neoformans serotype D): ATG26, Sterol 3-beta-glucosyltransferase (P0CN90; physiological direction left-to-right; by similarity)
- Debaryomyces hansenii (strain ATCC 36239 / CBS 767 / BCRC 21394 / JCM 1990 / NBRC 0083 / IGC 2968) (Yeast) (Torulaspora hansenii): ATG26, Sterol 3-beta-glucosyltransferase (Q6BN88; physiological direction left-to-right; by similarity)
- Dictyostelium discoideum (Social amoeba): ugt52, UDP-sugar-dependent glycosyltransferase 52 (Q54IL5)
- Eremothecium gossypii (strain ATCC 10895 / CBS 109.51 / FGSC 9923 / NRRL Y-1056) (Yeast) (Ashbya gossypii): ATG26, Sterol 3-beta-glucosyltransferase (Q751Z4; physiological direction left-to-right; by similarity)
- Gibberella zeae (strain ATCC MYA-4620 / CBS 123657 / FGSC 9075 / NRRL 31084 / PH-1) (Wheat head blight fungus) (Fusarium graminearum): ATG26, Sterol 3-beta-glucosyltransferase ATG26 (I1S8Q3; physiological direction left-to-right; by similarity)
- Glomerella lagenarium (Anthracnose fungus) (Colletotrichum lagenarium): ATG26, Sterol 3-beta-glucosyltransferase (C4B4E5; physiological direction left-to-right; by similarity)
- Kluyveromyces lactis (strain ATCC 8585 / CBS 2359 / DSM 70799 / NBRC 1267 / NRRL Y-1140 / WM37) (Yeast) (Candida sphaerica): ATG26, Sterol 3-beta-glucosyltransferase (Q6CUV2; physiological direction left-to-right; by similarity)
- Leptosphaeria maculans (Blackleg fungus) (Phoma lingam): ATG26, Sterol 3-beta-glucosyltransferase (Q8NJS1; physiological direction left-to-right; by similarity)
- Neurospora crassa (strain ATCC 24698 / 74-OR23-1A / CBS 708.71 / DSM 1257 / FGSC 987): apg-12, Sterol 3-beta-glucosyltransferase (Q7S1I0; physiological direction left-to-right; by similarity)
- Parastagonospora nodorum (strain SN15 / ATCC MYA-4574 / FGSC 10173) (Glume blotch fungus) (Phaeosphaeria nodorum): ATG26, Sterol 3-beta-glucosyltransferase (Q0UY53; physiological direction left-to-right; by similarity)
- Penicillium rubens (strain ATCC 28089 / DSM 1075 / NRRL 1951 / Wisconsin 54-1255) (Penicillium chrysogenum): atg26, Sterol 3-beta-glucosyltransferase (A7KAN4; physiological direction left-to-right; by similarity)
- Pichia angusta (Yeast) (Hansenula polymorpha): ATG26, Sterol 3-beta-glucosyltransferase (A7KAK6; physiological direction left-to-right; by similarity)
- Saccharomyces cerevisiae (strain YJM789) (Baker's yeast): ATG26, Sterol 3-beta-glucosyltransferase (A7A179; physiological direction left-to-right; by similarity)
- Sclerotinia sclerotiorum (strain ATCC 18683 / 1980 / Ss-1) (White mold) (Whetzelinia sclerotiorum): atg26, Sterol 3-beta-glucosyltransferase (A7ERM5; physiological direction left-to-right; by similarity)
- Vanderwaltozyma polyspora (strain ATCC 22028 / DSM 70294 / BCRC 21397 / CBS 2163 / NBRC 10782 / NRRL Y-8283 / UCD 57-17) (Kluyveromyces polysporus): ATG26, Sterol 3-beta-glucosyltransferase (A7TF84; physiological direction left-to-right; by similarity)
- Yarrowia lipolytica (strain CLIB 122 / E 150) (Yeast) (Candida lipolytica): ATG26, Sterol 3-beta-glucosyltransferase (Q6C8M8; physiological direction left-to-right; by similarity)

Literature: PMID:2528379
